Relations of Homo sapiens FADH2(2-) in Recon X, through Pathway Commons
The pairs below are inferred automatically from reactions and complexes. Any citations are for those, not for the pair itself.

FADH2(2-) is produced from FAD [PMID 10620517, 17466261].
FADH2(2-) is used to produce FAD [PMID 10620517, 17466261].
FADH2(2-) reacts with NAD(1-) [PMID 10620517].